pathway: Motility and Chemotaxis

ModelSEED model template for microbial. Each reaction is followed by the functional roles that bring it into a model.

H2O [inside] + ATP [inside] + Galactose [outside] => ADP [inside] + Phosphate [inside] + H+ [inside] + Galactose [inside] (rxn05162; conditional)
  requires: Galactose/methyl galactoside ABC transport system, D-galactose-binding periplasmic protein MglB (TC 3.A.1.2.3) AND Galactose/methyl galactoside ABC transport system, ATP-binding protein MglA (EC 3.6.3.17) AND Galactose/methyl galactoside ABC transport system, permease protein MglC (TC 3.A.1.2.3)